Curated chemical-gene interactions, Comparative Toxicogenomics Database
Organism: Mus musculus

The compound affects the expression of mRNA:
- Col1a2, Runx2, Sparc (PMID 24704097)

Compound: ethoxyacetic acid (MeSH C034096)
